Sema5a (MGI:MGI:107556)
GO-CAM causal activity model. Organism: Mus musculus.

Annotated activities:
- Sema5a has axon guidance receptor activity [PMID 12506007]
- Sema5a acts causally upstream of or within detection of light stimulus involved in visual perception (occurs in retina) [PMID 21835343]
- Sema5a acts causally upstream of or within axon extension (occurs in type 3 cone bipolar cell (sensu Mus)) [PMID 21835343]
- Sema5a acts causally upstream of or within neuron projection guidance (occurs in retina) [PMID 21835343]
- Sema5a acts causally upstream of or within axon guidance [PMID 12506007]
- Sema5a acts causally upstream of or within branching morphogenesis of an epithelial tube [PMID 15743826]
- Sema5a acts causally upstream of or within branching involved in blood vessel morphogenesis (occurs in cardinal vein) [PMID 15743826]
- Sema5a acts causally upstream of or within neuron projection extension (occurs in retina) [PMID 21835343]
Other statements:
- Sema5a (located in membrane) [PMID 12506007]